MNXR130925: sterol esterase

Reaction: H(+) + tetradecanoate + Cholesterol = cholesteryl myristate + H2O
Mass and charge balanced.
Compounds:
- H(+) (MNXM1; mnx:PROTON), H, charge 1, SMILES [H+]
- tetradecanoate (MNXM314; chebi:30807), C14H27O2, charge -1, SMILES CCCCCCCCCCCCCC(=O)[O-]
- Cholesterol (MNXM726123; sabiorkM:1964), C27H46O, charge 0, SMILES CC(C)CCC[C@@H](C)[C@H]1CC[C@H]2[C@@H]3CC=C4C[C@@H](O)CC[C@]4(C)[C@H]3CC[C@]12C
- cholesteryl myristate (MNXM736459; chebi:84304), C41H72O2, charge 0, SMILES CCCCCCCCCCCCCC(=O)O[C@H]1CC[C@@]2(C)C(=CC[C@H]3[C@@H]4CC[C@H]([C@H](C)CCCC(C)C)[C@@]4(C)CC[C@@H]32)C1
- H2O (WATER; mnx:WATER), H2O, charge 0, SMILES [H]O[H]
EC numbers: 3.1.1.13 (sterol esterase)

The same reaction in each source database:
- SABIO-RK 11930: H2O + Cholesteryl myristate = Cholesterol + Myristic acid
